Equation: dichloromethane + H2O = formaldehyde + 2 chloride + 2 H(+)
Left side:
- dichloromethane: CHEBI:15767; formula CH2Cl2, charge 0; SMILES ClCCl
- H2O [water]: CHEBI:15377; formula H2O, charge 0; SMILES O
Right side:
- formaldehyde: CHEBI:16842; formula CH2O, charge 0; SMILES C=O
- 2 x chloride: CHEBI:17996; formula Cl, charge -1; SMILES [Cl-]
- 2 x H(+) [hydron]: CHEBI:15378; formula H, charge 1; SMILES [H+]
Reaction SMILES (left to right): [H]C([H])(Cl)Cl.[H]O[H]>>[H]C([H])=O.[Cl-].[Cl-].[H+].[H+]
Status: approved, chemically balanced.

Enzymes curated in Swiss-Prot (2 proteins, 2 organisms):
- Methylophilus leisingeri (strain DSM 6813 / VKM B-2013 / DM11): dcmA (P43387)
- Methylorubrum extorquens (strain DSM 6343 / CIP 106787 / DM4) (Methylobacterium extorquens): dcmA (P21161)

Literature: PMID:3142855, PMID:3988708

Enzyme classification: EC 4.5.1.3, dichloromethane dehalogenase
Gene Ontology function: GO:0018834 dichloromethane dehalogenase activity
Cross-references: MetaCyc DICHLOROMETHANE-DEHALOGENASE-RXN; KEGG R00603
Rhea entry RHEA:15397.
